Automatic matches of the figure's words to Homo sapiens gene names (unchecked): FOS, CAT, SOD1, MAF, JUN, KEAP1, H1-2, MAL, NIN, GATA1, EPHA1, GAMT, IL4, GSS, MAK, JUN-DT, PRD, GCK, AIP, BATF, GPT

Caption: Antioxidant and phase II detoxifying enzyme genes in response to MG132 (A), methylmercury (MeHg, B), and cadmium (Cd, C) in MEF cells. A knowledge-based pathway about antioxidant and phase II detoxifying enzyme regulation was built in GenMAPP program. Differential gene expression was based on treatment versus control expression change (1.5-fold and p ≤ 0.05, t-test). Cd, MeHg, and MG132 treatment in MEF cell induced significant upregulation of glutathione S-transferase (Gsta2, Gsta3, and Gsta4), glutamate-cysteine ligase (Gclm), NAD(P)H dehydrogenase quinone 1 (Noq1), peroxiredoxin 1 (Prdx1), and catalase (Cat). In contrast to MG132, Cd uniquely significantly upregulated activating transcription factor (Atf1, Atf2, and Atf3), fos-like antigen 1sl1 (Fosl1), Maf, Maff, and Mafk. All these genes are involved in activation of ARE.
Paper: A System-Based Comparison of Gene Expression Reveals Alterations in Oxidative Stress, Disruption of Ubiquitin-Proteasome System and Altered Cell Cycle Regulation after Exposure to Cadmium and Methylmercury in Mouse Embryonic Fibroblast. Xiaozhong Yu, et al. Toxicol Sci. 2010 Apr;114(2):356-377. PMC2840217, FIG. 6
Pathway figure: Antioxidant and phase II detoxifying enzyme genes in response to MG132 (A), methylmercury (MeHg, B), and cadmium (Cd, C) in MEF cells
